A compound

## Properties
Formula: C21H27NO2
Exact mass: 325.2042
Mol weight: 325.44

## Reactions
L-alpha-Acetyl-N-normethadol <=> this compound (R08342, EC 1.14.14.-)

## Pathways
Drug metabolism - cytochrome P450 (map00982)

Name of this compound: L-alpha-Acetyl-N,N-dinormethadol
KEGG compound C16662
Also called: dinor-LAAM

## Cross-references
CAS: 54276-34-5
PubChem: 51090986
ChEBI: 80648
J-GLOBAL: J474.574D
